Targeted metabolomics reveals proline as a major osmolyte in the chemolithoautotroph Sulfurimonas denitrificans
Targeted metabolomics reveals proline as a major osmolyte in the chemolithoautotroph Sulfurimonas denitrificans . Florian Götz, et al. Microbiologyopen. 2018 Aug;7(4):e00586. PMC6079173, Figure 3

(a) Schematic diagram of the proposed synthesis pathway for proline in Sulfurimonas denitrificans (black dashed arrows; genes encoding for all involved enzymes are present in genome) and (b) the known pathway for succinic acid production from ornithine in heterotrophic bacteria (solid arrows) and the hypothetical pathway in S. denitrificans (gray dashed arrows; genes could not be confirmed in genome)

Candidate Homo sapiens genes, from OCR of the figure and alias matching: C2
